Nitric oxide signaling pathway
Nitric Oxide Signaling and Neural Stem Cell Differentiation in Peripheral Nerve Regeneration. Jessica Tao Li, et al. Eplasty. 2010;10:e42. PMC2885864, F1

Nitric oxide signaling pathway. NO indicates nitric oxide; sGC, soluble guanylate cyclase; GTP, Guanine triphosphate; cGMP, cyclic Guanine monophosphate; PDE, phosphodiesterase; PKG, protein kinase G.

Possible Homo sapiens genes, matched automatically to the figure's text: PDE7B, PDE4D, PDE4A, PRKG1, PDE1B, PDE4B, PDE10A, PDE8B, PDE9A, PDE3B, PDE11A, PDE1A, PDE1C, PDE6C, PDE6B, PDE7A, PDE8A, PDE4C, PDE6A, SGCB, NT5C2, PDE2A, PDE3A
